Sirolimus
Ovis aries, Comparative Toxicogenomics Database, MeSH D020123

Interactions in context:
- Sirolimus inhibits the reaction [bisphenol A results in increased expression of ATF4 mRNA] (PMID 36841186)
- Sirolimus inhibits the reaction [bisphenol A results in increased expression of ATF6 mRNA] (PMID 36841186)
- Sirolimus inhibits the reaction [bisphenol A results in increased expression of ATF6 protein] (PMID 36841186)
- Sirolimus inhibits the reaction [bisphenol A results in increased expression of BAX mRNA] (PMID 36841186)
- Sirolimus inhibits the reaction [bisphenol A results in increased expression of BAX protein] (PMID 36841186)
- Sirolimus inhibits the reaction [bisphenol A results in decreased expression of BCL2 mRNA] (PMID 36841186)
- Sirolimus inhibits the reaction [bisphenol A results in decreased expression of BCL2 protein] (PMID 36841186)
- Sirolimus promotes the reaction [bisphenol A results in increased expression of BECN1 mRNA] (PMID 36841186)
- Sirolimus promotes the reaction [bisphenol A results in increased expression of BECN1 protein] (PMID 36841186)
- Sirolimus inhibits the reaction [bisphenol A results in increased expression of CASP3 mRNA] (PMID 36841186)
- Sirolimus inhibits the reaction [bisphenol A results in increased expression of CASP3 protein] (PMID 36841186)
- Sirolimus inhibits the reaction [bisphenol A results in increased expression of CASP8 mRNA] (PMID 36841186)
- Sirolimus inhibits the reaction [bisphenol A results in increased expression of CASP9 mRNA] (PMID 36841186)
- Sirolimus inhibits the reaction [bisphenol A results in decreased expression of CAT mRNA] (PMID 36841186)
- Sirolimus inhibits the reaction [bisphenol A results in decreased expression of CAT protein] (PMID 36841186)
- Sirolimus inhibits the reaction [bisphenol A results in increased expression of DDIT3 mRNA] (PMID 36841186)
- Sirolimus inhibits the reaction [bisphenol A results in increased expression of DDIT3 protein] (PMID 36841186)
- Sirolimus inhibits the reaction [bisphenol A results in decreased expression of GABPB1 mRNA] (PMID 36841186)
- Sirolimus inhibits the reaction [bisphenol A results in decreased expression of GPX1 mRNA] (PMID 36841186)
- Sirolimus inhibits the reaction [bisphenol A results in decreased expression of GPX1 protein] (PMID 36841186)
- Sirolimus inhibits the reaction [bisphenol A results in decreased expression of HMOX1 mRNA] (PMID 36841186)
- Sirolimus inhibits the reaction [bisphenol A results in increased expression of HSPA5 mRNA] (PMID 36841186)
- Sirolimus inhibits the reaction [bisphenol A results in increased expression of HSPA5 protein] (PMID 36841186)
- Sirolimus promotes the reaction [bisphenol A results in increased expression of MAP1LC3A mRNA] (PMID 36841186)
- Sirolimus inhibits the reaction [bisphenol A results in decreased expression of NQO1 mRNA] (PMID 36841186)
- Sirolimus promotes the reaction [bisphenol A results in increased expression of PINK1 protein] (PMID 36841186)
- Sirolimus promotes the reaction [bisphenol A results in increased expression of PRKN protein] (PMID 36841186)
- Sirolimus inhibits the reaction [bisphenol A results in decreased expression of SOD2 mRNA] (PMID 36841186)
- Sirolimus inhibits the reaction [bisphenol A results in decreased expression of SOD2 protein] (PMID 36841186)
- Sirolimus inhibits the reaction [bisphenol A results in increased expression of TP53 mRNA] (PMID 36841186)
- Sirolimus promotes the reaction [bisphenol A results in increased expression of ULK1 mRNA] (PMID 36841186)

Effects on cell and tissue processes:
- Sirolimus inhibits the reaction [bisphenol A results in increased apoptotic process], in Trophoblasts, Cells, Cultured (PMID 36841186)
- Sirolimus inhibits the reaction [[bisphenol A affects ATP metabolic process] which results in decreased abundance of Adenosine Triphosphate], in Trophoblasts, Cells, Cultured, Mitochondria (PMID 36841186)
- Sirolimus inhibits the reaction [bisphenol A results in decreased cytochrome-c oxidase activity], in Trophoblasts, Cells, Cultured, Mitochondria (PMID 36841186)
- Sirolimus inhibits the reaction [[bisphenol A results in increased detection of oxidative stress] which results in increased abundance of Malondialdehyde], in Trophoblasts, Cells, Cultured (PMID 36841186)
- Sirolimus inhibits the reaction [bisphenol A results in decreased glutathione peroxidase activity], in Trophoblasts, Cells, Cultured (PMID 36841186)
- Sirolimus inhibits the reaction [bisphenol A results in decreased NADH dehydrogenase (ubiquinone) activity], in Trophoblasts, Cells, Cultured, Mitochondria (PMID 36841186)
- Sirolimus inhibits the reaction [[bisphenol A affects reactive oxygen species metabolic process] which results in increased abundance of Reactive Oxygen Species], in Trophoblasts, Cells, Cultured, Mitochondria (PMID 36841186)
- Sirolimus inhibits the reaction [bisphenol A affects regulation of mitochondrial membrane potential], in Trophoblasts, Cells, Cultured, Mitochondria (PMID 36841186)
- Sirolimus inhibits the reaction [bisphenol A results in decreased succinate dehydrogenase (ubiquinone) activity], in Trophoblasts, Cells, Cultured, Mitochondria (PMID 36841186)
- Sirolimus inhibits the reaction [bisphenol A results in decreased superoxide dismutase activity], in Trophoblasts, Cells, Cultured (PMID 36841186)
- Sirolimus inhibits the reaction [bisphenol A results in decreased ubiquinol-cytochrome-c reductase activity], in Trophoblasts, Cells, Cultured, Mitochondria (PMID 36841186)
